MAPK pathway leading to activation of Hog1 in S
Influence of ylHog1 MAPK kinase on Yarrowia lipolytica stress response and erythritol production. Dorota A. Rzechonek, et al. Sci Rep. 2018;8:14735. PMC6170386, Figure 1

MAPK pathway leading to activation of Hog1 in S. cerevisiae.

Text mining of the figure suggests these Homo sapiens genes: MAPK1, MAPK3, MAPK11, MAPK10, MAPK14, MAP2K4, MAPK9, MAPK8, MAPK12, MAP2K3, MAP2K5, MAPK13, MAP2K7, MAP2K6
